Model Status (CellML model, repository ModelEngineering/ExplorerSB)

Publication: PMID 19168720

This CellML model is a translation of the original MATLAB code of the original published model. The CellML model runs in both OpenCell and COR but does not yet recreate the published results - the action potential is close but the calcium dynamics still require some fixing. The units have been checked and they are consistent. We will continue to curate this model. See the investigation performed by Gary Mirams under Tracker item 3652 describing the changes introduced to improve the ability of this CellML encoding of the model to match the results from the original source code.
ABSTRACT: Computational models of cardiac myocytes are important tools for understanding ionic mechanisms of arrhythmia. This work presents a new model of the canine epicardial myocyte that reproduces a wide range of experimentally observed rate-dependent behaviors in cardiac cell and tissue, including action potential (AP) duration (APD) adaptation, restitution, and accommodation. Model behavior depends on updated formulations for the 4-aminopyridine-sensitive transient outward current (I(to1)), the slow component of the delayed rectifier K(+) current (I(Ks)), the L-type Ca(2+) channel current (I(Ca,L)), and the Na(+)-K(+) pump current (I(NaK)) fit to data from canine ventricular myocytes. We found that I(to1) plays a limited role in potentiating peak I(Ca,L) and sarcoplasmic reticulum Ca(2+) release for propagated APs but modulates the time course of APD restitution. I(Ks) plays an important role in APD shortening at short diastolic intervals, despite a limited role in AP repolarization at longer cycle lengths. In addition, we found that I(Ca,L) plays a critical role in APD accommodation and rate dependence of APD restitution. Ca(2+) entry via I(Ca,L) at fast rate drives increased Na(+)-Ca(2+) exchanger Ca(2+) extrusion and Na(+) entry, which in turn increases Na(+) extrusion via outward I(NaK). APD accommodation results from this increased outward I(NaK). Our simulation results provide valuable insight into the mechanistic basis of rate-dependent phenomena important for determining the heart's response to rapid and irregular pacing rates (e.g., arrhythmia). Accurate simulation of rate-dependent phenomena and increased understanding of their mechanistic basis will lead to more realistic multicellular simulations of arrhythmia and identification of molecular therapeutic targets.
The complete paper reference is cited below:
Properties and ionic mechanisms of action potential adaptation, restitution, and accommodation in canine epicardium, Keith F. Decker, Jordi Heijman, Jonathan R. Silva, Thomas J. Hund, and Yoram Rudy, 2009, American Journal of Physiology, 296, (4), H1017-H1026. PubMed ID: 19168720

Component model_parameters
  values: F = 96485 C per mole, T = 310 kelvin, R = 8314 J per kmole K, K_o = 5.4 mM, Ca_o = 1.8 mM, Na_o = 140 mM, Cl_o = 100 mM
Component cell_geometry
  values: l = 0.01 cm, a = 0.0011 cm
  vcell = 1000 * pi * a * a * l
  ageo = 2 * pi * a * a + 2 * pi * a * l
  Acap = ageo * 2
  AF = 1 * 1 * Acap / (F * 1)
  Vmyo = vcell * 0.678
  Vsr = vcell * 0.06
  Vnsr = vcell * 0.0552
  Vjsr = vcell * 0.0048
  Vss_sr = vcell * 0.02
  Vss_CaL = vcell * 0.002
Component membrane
  values: Vm = -87.4947 mV, stim_offset = 0 ms, stim_period = 1000 ms, stim_duration = 0.5 ms, stim_amplitude = -80 uA per uF
  past = floor(time / stim_period) * stim_period
  i_Stim = {stim_amplitude if time - past >= stim_offset and time - past <= stim_offset + stim_duration; otherwise 0}
  caiont = ICaL + ICab + IpCa - 2 * (INaCa + INaCa_ss_sr)
  naiont = INa + 3 * (INaCa + INaCa_ss_sr) + 3 * INaK + INaL + INab
  kiont = IKr + IKs + IK1 + IKp + (-2) * INaK + Ito1 + i_Stim
  clont = IClb + Ito2
  d(Vm)/dtime = -(naiont + kiont + caiont + clont)
Component IKs
  values: gKs_max = 0.0826 mS per uF, C1 = 0.47668, C2 = 0.255181, C3 = 0.0512273, C4 = 0.00457058, C5 = 0.000152923, C6 = 0.132814, C7 = 0.0533246, C8 = 0.00713656, C9 = 0.000318368, C10 = 0.013877, C11 = 0.00371438, C12 = 0.000248554, C13 = 0.000644426, C14 = 8.62495e-05, C15 = 1.12345e-05, O1 = 1.05293e-05
  IKs = gKs * OKs * (Vm - EKs)
  gKs = gKs_max * (1 + 0.6 / (1 + (3.8e-05 / Ca_i)^1.4))
  O2 = 1 - (C1 + C2 + C3 + C4 + C5 + C6 + C7 + C8 + C9 + C10 + C11 + C12 + C13 + C14 + C15 + O1)
  OKs = O1 + O2
  d(C1)/dtime = (-4) * alpha * C1 + beta * C2
  d(C2)/dtime = (-(3 * alpha + beta + gamma)) * C2 + 4 * alpha * C1 + 2 * beta * C3 + delta * C6
  d(C3)/dtime = (-(2 * alpha + 2 * beta + 2 * gamma)) * C3 + 3 * alpha * C2 + 3 * beta * C4 + delta * C7
  d(C4)/dtime = (-(alpha + 3 * beta + 3 * gamma)) * C4 + 2 * alpha * C3 + 4 * beta * C5 + delta * C8
  d(C5)/dtime = (-(4 * beta + 4 * gamma)) * C5 + alpha * C4 + delta * C9
  d(C6)/dtime = (-(3 * alpha + delta)) * C6 + beta * C7 + gamma * C2
  d(C7)/dtime = (-(2 * alpha + beta + gamma + delta)) * C7 + 3 * alpha * C6 + 2 * beta * C8 + 2 * gamma * C3 + 2 * delta * C10
  d(C8)/dtime = (-(alpha + 2 * beta + 2 * gamma + delta)) * C8 + 2 * alpha * C7 + 3 * beta * C9 + 3 * gamma * C4 + 2 * delta * C11
  d(C9)/dtime = (-(3 * beta + 3 * gamma + delta)) * C9 + alpha * C8 + 4 * gamma * C5 + 2 * delta * C12
  d(C10)/dtime = (-(2 * alpha + 2 * delta)) * C10 + beta * C11 + gamma * C7
  d(C11)/dtime = (-(alpha + beta + gamma + 2 * delta)) * C11 + 2 * alpha * C10 + 2 * beta * C12 + 2 * gamma * C8 + 3 * delta * C13
  d(C12)/dtime = (-(2 * beta + 2 * gamma + 2 * delta)) * C12 + alpha * C11 + 3 * gamma * C9 + 3 * delta * C14
  d(C13)/dtime = (-(alpha + 3 * delta)) * C13 + beta * C14 + gamma * C11
  d(C14)/dtime = (-(beta + gamma + 3 * delta)) * C14 + alpha * C13 + 2 * gamma * C12 + 4 * delta * C15
  d(C15)/dtime = (-(4 * delta + theta)) * C15 + gamma * C14 + eta * O1
  d(O1)/dtime = (-(eta + psi)) * O1 + omega * O2 + theta * C15
  alpha = 0.0148646 * exp(0.0298773 * Vm * F / (R * T))
  beta = 0.0839863 * exp((-0.0554611) * Vm * F / (R * T))
  gamma = 0.0146007 * exp(0.24465 * Vm * F / (R * T))
  delta = 0.00311733 * exp((-0.426255) * Vm * F / (R * T))
  eta = 0.0773199 * exp((-0.0647261) * Vm * F / (R * T))
  theta = 0.0895383
  omega = 0.794055 * exp((-0.0801738) * Vm * F / (R * T))
  psi = 0.586382 * exp(0.282056 * Vm * F / (R * T))
Component ICaL
  values: PCa = 0.00015552 L per F ms, C = 0.99997, O = 2.26883e-05, C_star = 7.49117e-06, O_star = 1.23556e-10, CI = 5.89853e-11, OI = 8.01953e-17, CI_star = 1.9237e-09, theta = 1 per ms, theta_I = 1e-06 per ms, gamma_Cai = 1, gamma_Cao = 0.341
  OI_star = 1 - (C + O + C_star + O_star + CI + OI + CI_star)
  ICaL = ICaL_max * (O + O_star)
  ICaL_max = PCa * 4 * Vm * F^2 / (R * T) * (gamma_Cai * Ca_ss_CaL * exp(2 * Vm * F / (R * T)) - gamma_Cao * Ca_o) / (exp(2 * Vm * F / (R * T)) - 1)
  d(C)/dtime = (-(alpha + delta + y)) * C + beta * O + theta * C_star + x * CI
  d(O)/dtime = (-(beta + delta + y)) * O + alpha * C + theta * O_star + x * OI
  d(C_star)/dtime = (-(alpha + theta + y_star)) * C_star + delta * C + beta * O_star + x_star * CI_star
  d(O_star)/dtime = (-(beta + theta + y_star)) * O_star + delta * O + alpha * C_star + x_star * OI_star
  d(CI)/dtime = (-(alpha + delta_I + x)) * CI + y * C + theta_I * CI_star + beta * OI
  d(OI)/dtime = (-(beta + delta_I + x)) * OI + y * O + theta_I * OI_star + alpha * CI
  d(CI_star)/dtime = (-(alpha + theta_I + x_star)) * CI_star + delta_I * CI + y_star * C_star + beta * OI_star
  ACT_tau = 0.59 + 0.8 * exp(0.052 * (Vm + 13)) / (1 + exp(0.132 * (Vm + 13)))
  ACT_infinity = 1 / (1 + exp((-(Vm - 13.56)) / 9.45))
  alpha = ACT_infinity / ACT_tau
  beta = (1 - ACT_infinity) / ACT_tau
  IV_infinity = (1 / (1 + exp((Vm + 17.5) / 3)) + 0.25) / 1.25
  IV_tau = 1 / (1 / (24.828 * (1 + exp((Vm + 49.1) / 10.349))) + 1 / (30.553 * (1 + exp((-(Vm + 0.213)) / 10.807))))
  x = IV_infinity / IV_tau
  y = (1 - IV_infinity) / IV_tau
  IV_infinity_star = (1 / (1 + exp((Vm + 17.5) / 3)) + 0.0001) / 1.0001
  IV_tau_star = 1 / (1 / (24.828 * (1 + exp((Vm + 49.1) / 10.349))) + IV_beta_star)
  IV_beta_star = 1 / (IV_beta_infinity_star * (1 + exp((-(Vm + 0.213)) / 10.807)))
  IV_beta_infinity_star = 25 - 17.5 / (1 + (0.003 / Ca_ss_CaL)^4)
  x_star = IV_infinity_star / IV_tau_star
  y_star = (1 - IV_infinity_star) / IV_tau_star
  delta = 3 / (1 + (0.003 / Ca_ss_CaL)^4)
  delta_I = theta_I * x * y_star * delta / (y * x_star * theta)
Component INa
  values: g_Na = 9.075 mS per uF
  INa = g_Na * m^3 * h * j * (Vm - ENa)
Component INa_m_gate
  values: m = 0.00101841
  am = 0.32 * (Vm + 47.13) / (1 - exp((-0.1) * (Vm + 47.13)))
  bm = 0.08 * exp((-Vm) / 11)
  d(m)/dtime = am * (1 - m) - bm * m
Component INa_h_gate
  values: h = 0.991354
  ah = {0 if Vm >= -40; otherwise 0.135 * exp((80 + Vm) / (-6.8))}
  bh = {1 / (0.13 * (1 + exp((Vm + 10.66) / (-11.1)))) if Vm >= -40; otherwise 3.56 * exp(0.079 * Vm) + 310000 * exp(0.35 * Vm)}
  d(h)/dtime = ah * (1 - h) - bh * h
Component INa_j_gate
  values: j = 0.99709
  aj = {0 if Vm >= -40; otherwise ((-127140) * exp(0.2444 * Vm) - 6.948e-05 * exp((-0.04391) * Vm)) * (Vm + 37.78) / (1 + exp(0.311 * (Vm + 79.23)))}
  bj = {0.3 * exp((-2.535e-07) * Vm) / (1 + exp((-0.1) * (Vm + 32))) if Vm >= -40; otherwise 0.1212 * exp((-0.01052) * Vm) / (1 + exp((-0.1378) * (Vm + 40.14)))}
  d(j)/dtime = aj * (1 - j) - bj * j
Component INaK
  values: kmnai = 2.6 mM, kmko = 1.5 mM, ibarnak = 1.4 uA per uF, sigma = 1, V_half = -92 mV
  INaK = ibarnak * fv * PK * PNa
  phi = sigma * (Vm - V_half) * F / (R * T)
  fv = 1 / (1 + exp(-phi))
  PK = K_o / (K_o + kmko)
  PNa = (Na_i / (Na_i + kmnai))^3
Component INaCa
  values: KmCa_act = 0.000125 mM, Vmax = 4.5 uA per uF, ksat = 0.32, eta = 0.27, KmNai = 12.3 mM, KmNao = 87.5 mM, KmCai = 0.0036 mM, KmCao = 1.3 mM
  numerator = 0.8 * Vmax * (Na_i^3 * Ca_o * exp(eta * Vm * F / (R * T)) - Na_o^3 * Ca_i * exp((eta - 1) * Vm * F / (R * T)))
  denom_1 = 1 + (KmCa_act / Ca_i)^2
  denom_2 = 1 + ksat * exp((eta - 1) * Vm * F / (R * T))
  denom_3 = KmCao * Na_i^3 + KmNao^3 * Ca_i + KmNai^3 * Ca_o * (1 + Ca_i / KmCai)
  denom_4 = KmCai * Na_o^3 * (1 + (Na_i / KmNai)^3) + Na_i^3 * Ca_o + Na_o^3 * Ca_i
  num_ss = 0.2 * Vmax * (Na_ss_sr^3 * Ca_o * exp(eta * Vm * F / (R * T)) - Na_o^3 * Ca_ss_sr * exp((eta - 1) * Vm * F / (R * T)))
  denom_ss_1 = 1 + (KmCa_act / Ca_ss_sr)^2
  denom_ss_2 = 1 + ksat * exp((eta - 1) * Vm * F / (R * T))
  denom_ss_3 = KmCao * Na_ss_sr^3 + KmNao^3 * Ca_ss_sr + KmNai^3 * Ca_o * (1 + Ca_ss_sr / KmCai)
  denom_ss_4 = KmCai * Na_o^3 * (1 + (Na_ss_sr / KmNai)^3) + Na_ss_sr^3 * Ca_o + Na_o^3 * Ca_ss_sr
  INaCa_ss_sr = num_ss / (denom_ss_1 * denom_ss_2 * (denom_ss_3 + denom_ss_4))
  INaCa_cai = numerator / (denom_1 * denom_2 * (denom_3 + denom_4))
  INaCa = INaCa_cai + INaCa_ss_sr
Component IKp
  values: gKp = 0.00276 mS per uF
  IKp = gKp * Kp * (Vm - EK)
  Kp = 1 / (1 + exp((7.488 - Vm) / 5.98))
Component IpCa
  values: gpCa = 0.0575 uA per uF, KmpCa = 0.0005 mM
  IpCa = gpCa * Ca_i / (KmpCa + Ca_i)
Component ICab
  values: PCab = 1.99508e-07 L per F ms, gamma_Ca_i = 1, gamma_Ca_o = 0.341
  ICab = PCab * 4 * Vm * F^2 / (R * T) * (gamma_Ca_i * Ca_i * exp(2 * Vm * F / (R * T)) - gamma_Ca_o * Ca_o) / (exp(2 * Vm * F / (R * T)) - 1)
Component INab
  values: PNab = 3.2e-09 L per F ms
  phi = F * Vm / (R * T)
  INab = F * PNab * phi * (Na_i * exp(phi) - Na_o) / (exp(phi) - 1)
Component IClb
  values: gClb = 0.000225 mS per uF
  IClb = gClb * (Vm - ECl)
Component INaL
  values: gNaL = 0.0065 mS per uF
  INaL = gNaL * mL^3 * hL * (Vm - ENa)
Component INaL_mL_gate
  values: mL = 0.00101841
  amL = 0.32 * (Vm + 47.13) / (1 - exp((-0.1) * (Vm + 47.13)))
  bmL = 0.08 * exp((-Vm) / 11)
  d(mL)/dtime = amL * (1 - mL) - bmL * mL
Component INaL_hL_gate
  values: hL = 0.319612, tau_hL = 600 ms
  hL_infinity = 1 / (1 + exp((Vm + 91) / 6.1))
  d(hL)/dtime = (hL_infinity - hL) / tau_hL
Component reversal_potentials
  values: prnak = 0.01833
  ENa = R * T / F * ln(Na_o / Na_i)
  EK = R * T / F * ln(K_o / K_i)
  EKs = R * T / F * ln((K_o + prnak * Na_o) / (K_i + prnak * Na_i))
  ECl = (-R) * T / F * ln(Cl_o / Cl_i)
Component IK1
  values: g_K1_max = 0.5 mS per uF
  IK1 = gK1 * K1 * (Vm - EK)
  gK1 = g_K1_max * sqrt(K_o / 5.4)
Component IK1_K1_gate
  alpha_k1 = 1.02 / (1 + exp(0.2385 * (Vm - EK - 59.215)))
  beta_k1 = (0.49124 * exp(0.08032 * (Vm - EK + 5.476)) + exp(0.06175 * (Vm - EK - 594.31))) / (1 + exp((-0.5143) * (Vm - EK + 4.753)))
  K1 = alpha_k1 / (alpha_k1 + beta_k1)
Component CT_Na_Cl
  values: CT_Na_Cl_max = 2.46108e-05 mM per ms
  CT_Na_Cl = CT_Na_Cl_max * (ENa - ECl)^4 / ((ENa - ECl)^4 + 87.8251^4)
Component CT_K_Cl
  values: CT_K_Cl_max = 1.77e-05 mM per ms
  CT_K_Cl = CT_K_Cl_max * (EK - ECl) / (EK + 87.8251 - ECl)
Component IKr
  values: gKr_max = 0.0138542 mS per uF
  gKr = gKr_max * sqrt(K_o / 5.4)
  IKr = gKr * xr * r * (Vm - EK)
Component IKr_xr_gate
  values: xr = 4.06959e-06
  xr_infinity = 1 / (1 + exp((-(Vm + 10.085)) / 4.25))
  tau_xr = 1 / (0.0006 * (Vm - 1.7384) / (1 - exp((-0.136) * (Vm - 1.7384))) + 0.0003 * (Vm + 38.3608) / (exp(0.1522 * (Vm + 38.3608)) - 1))
  d(xr)/dtime = (xr_infinity - xr) / tau_xr
Component IKr_r_gate
  r = 1 / (1 + exp((Vm + 10) / 15.4))
Component Ito1
  values: gto1 = 0.497458 mS per uF
  Ito1 = gto1 * a^3 * i1f * i1s * rto1 * (Vm - EK)
  rto1 = exp(Vm / 550)
Component Ito1_a_gate
  values: a = 1.76776e-05
  alpha_a = 1 / (1.2089 * (1 + exp((Vm - 18.4099) / (-29.3814))))
  beta_a = 3.5 / (1 + exp((Vm + 100) / 29.3814))
  tau_a = 1 / (alpha_a + beta_a)
  a_infinity = 1 / (1 + exp((Vm + 9.437) / (-7.133)))
  d(a)/dtime = (a_infinity - a) / tau_a
Component Ito1_i1f_gate
  values: i1f = 0.997977
  beta_i1f = 1 / (9.7953 * (1 + exp((Vm + 19) / (-9))))
  alpha_i1f = 0.025 / (1 + exp((Vm + 58) / 5))
  d(i1f)/dtime = alpha_i1f * (1 - i1f) - beta_i1f * i1f
Component Ito1_i1s_gate
  values: i1s = 0.947581
  beta_i1s = 1 / (9.7953 * (1 + exp((Vm + 19) / (-9))))
  alpha_i1s = 1 / (250 * (1 + exp((Vm + 60) / 5)))
  d(i1s)/dtime = alpha_i1s * (1 - i1s) - beta_i1s * i1s
Component Ito2
  values: PCl = 9e-07 L per F ms, zCl = -1, Ito2_max_scaling_factor = 1, kCa_ito2 = 0.4 mM per ms
  Ito2 = Ito2_max * Ito2_max_scaling_factor * i2f * KCa_ito2
  Ito2_max = PCl * zCl^2 * Vm * F^2 / (R * T) * (Cl_i - Cl_o * exp(Vm * F / (R * T))) / (1 - exp(Vm * F / (R * T)))
  KCa_ito2 = 1 - 1 / (1 + (Irel / kCa_ito2)^2)
Component Ito2_i2f_gate
  values: i2f = 0.996045, tau_i2f = 8 ms
  d(i2f)/dtime = (i2f_infinity - i2f) / tau_i2f
  i2f_infinity = alpha_i2f / (alpha_i2f + beta_i2f)
  beta_i2f = 1 / (5 * (1 + exp((Vm + 19) / (-9))))
  alpha_i2f = 0.025 / (1 + exp((Vm + 58) / 5))
Component Irel
  values: Irel = 0.000714227 mM per ms, Krel_infinity = 1 mM, beta_0 = 4.75 ms, kappa = 0.1125 mM per uA per uF per ms per ms, h_rel = 8, h_beta = 10, delta_beta_0 = 1, K_beta = 0.28 mM, Krel_tau = 0.0123 mM
  alpha_rel = beta_tau * kappa
  beta_tau = beta_0 * (1 + delta_beta_CaMK)
  delta_beta_CaMK = delta_beta_0 / (1 + (K_beta / (1 * CaMK_active))^h_beta)
  tau_rel = beta_tau / (1 + Krel_tau / Ca_JSR)
  rel_infinity = ICaL * alpha_rel / (1 + (Krel_infinity / Ca_JSR)^h_rel)
  d(Irel)/dtime = (-(rel_infinity + Irel)) / tau_rel
Component Iup
  values: kmup = 0.00092 mM, delta_kmPLB_bar = 0.00017 mM, iupbar = 0.004375 mM per ms, delta_iupCaMK_bar = 0.75, kmCaMK = 0.15 mM
  Iup = (delta_iupCaMK + 1) * iupbar * Ca_i / (Ca_i + kmup - delta_kmPLB)
  delta_iupCaMK = delta_iupCaMK_bar * CaMK_active * 1 / (kmCaMK + CaMK_active * 1)
  delta_kmPLB = delta_kmPLB_bar * CaMK_active * 1 / (kmCaMK + CaMK_active * 1)
Component Ileak
  values: nsrbar = 15 mM
  Ileak = 0.004375 / nsrbar * Ca_NSR
Component Itr
  values: tautr = 25 ms
  Itr = (Ca_NSR - Ca_JSR) / tautr
Component Ca
  values: Ca_JSR = 0.993915 mM, Ca_NSR = 1.01476 mM, Ca_i = 8.3875e-05 mM, Ca_ss_sr = 0.000112967 mM, Ca_ss_CaL = 0.00011924 mM, tau_diff = 0.2 ms, tau_diff_ss = 2 ms, cmdn_bar = 0.05 mM, trpn_bar = 0.07 mM, km_cmdn = 0.00238 mM, km_trpn = 0.0005 mM, kmcsqn = 0.8 mM, csqnbar = 10 mM, BSRmax = 0.047 mM, KmBSR = 0.00087 mM, BSLmax = 1.124 mM, KmBSL = 0.0087 mM
  Idiff = (Ca_ss_sr - Ca_i) / tau_diff
  Idiff_ss = (Ca_ss_sr - Ca_ss_CaL) / tau_diff_ss
  bmyo = 1 / (1 + cmdn_bar * km_cmdn / (Ca_i + km_cmdn)^2 + km_trpn * trpn_bar / (Ca_i + km_trpn)^2)
  d(Ca_i)/dtime = bmyo * ((-(ICab + IpCa - 2 * INaCa)) * AF / (Vmyo * 2) + (Ileak - Iup) * Vnsr / Vmyo + Idiff * Vss_sr / Vmyo)
  d(Ca_ss_sr)/dtime = (-bss_sr) * (Idiff + Idiff_ss - (2 * INaCa_ss_sr * AF / (2 * Vss_sr) + Irel * Vjsr / Vss_sr))
  bss_sr = 1 / (1 + BSRmax * KmBSR / (KmBSR + Ca_ss_sr)^2 + BSLmax * KmBSL / (KmBSL + Ca_ss_sr)^2)
  d(Ca_ss_CaL)/dtime = (-bss_cal) * (ICaL * AF / (2 * Vss_CaL) - Idiff_ss * Vss_sr / Vss_CaL)
  bss_cal = 1 / (1 + BSRmax * KmBSR / (KmBSR + Ca_ss_CaL)^2 + BSLmax * KmBSL / (KmBSL + Ca_ss_CaL)^2)
  d(Ca_NSR)/dtime = Iup - (Ileak + Itr * Vjsr / Vnsr)
  bcsqn = 1 / (1 + kmcsqn * csqnbar / (Ca_JSR + kmcsqn)^2)
  d(Ca_JSR)/dtime = bcsqn * (Itr - Irel)
Component Na
  values: Na_i = 8.01031 mM, Na_ss_sr = 8.01033 mM
  Idiff_Na = (Na_ss_sr - Na_i) / tau_diff
  d(Na_i)/dtime = -((3 * INaCa + 3 * INaK + INa + INaL + INab) * AF / Vmyo - (CT_Na_Cl + Idiff_Na * Vss_sr / Vmyo))
  d(Na_ss_sr)/dtime = -(3 * INaCa_ss_sr * AF / Vss_sr + Idiff_Na)
Component Cl
  values: Cl_i = 20.6684 mM, Cl_ss = 20.6684 mM
  Idiff_Cl = (Cl_ss - Cl_i) / tau_diff
  d(Cl_i)/dtime = -(IClb * AF / ((-1) * Vmyo) - (CT_Na_Cl + CT_K_Cl + Idiff_Cl * Vss_sr / Vmyo))
  d(Cl_ss)/dtime = -(Ito2 * AF / ((-1) * Vss_sr) + Idiff_Cl)
Component K
  values: K_i = 144.907 mM
  d(K_i)/dtime = -((IKs + IKr + IK1 + Ito1 + IKp + I_stim - 2 * INaK) * AF / Vmyo - CT_K_Cl)
Component CaMK_active
  values: Km = 0.0015 mM, CaMK_trap = 0.0114911, alpha_CaMK = 0.05 per ms, beta_CaMK = 0.00068 per ms, CaMK_0 = 0.05
  d(CaMK_trap)/dtime = alpha_CaMK * CaMK_active * (CaMK_active - CaMK_trap) - beta_CaMK * CaMK_trap
  CaMK_active = CaMK_0 * (1 - CaMK_trap) / (1 + Km / Ca_ss_sr) + CaMK_trap